Reaction: NADPH + Prostaglandin F synthase <-> Prostaglandin F synthase-NADPH (SABIO-RK)

Bos taurus: enzyme, AKR1C3 (P05980). Source: A lung type prostaglandin F synthase is expressed in bovine liver: cDNA sequence and expression in E. coli (PMID 1339268).
  NADPH + Prostaglandin F synthase => Prostaglandin F synthase-NADPH; tissue lung; Kd(NADPH) 2.98e-06 ± 6e-08 M
Bos taurus: enzyme, AKR1C3 (P52897). Source: A lung type prostaglandin F synthase is expressed in bovine liver: cDNA sequence and expression in E. coli (PMID 1339268).
  Prostaglandin F synthase + NADPH => Prostaglandin F synthase-NADPH; tissue liver; Kd(NADPH) 1.039e-05 ± 3.9e-07 M